Automatic matches of the figure's words to Homo sapiens gene names (unchecked): GATA5, PRKACB, PRKAR1A, PRKAR1B, PRKAR2B, PRKAR2A, PRKACG, PRKACA

Caption: . A schematic diagram illustrating the feedback circuit of the signaling pathway β1-AR—cAMP—PKA—GATA-4—let-7a—β1-AR in CIHF.
Paper: Let-7a regulates expression of β1-adrenoceptors and forms a negative feedback circuit with the β1-adrenoceptor signaling pathway in chronic ischemic heart failure. Yue Du, et al. Oncotarget. 2017 Jan 31;8(5):8752-8764. PMC5352438, F7
Pathway figure: Let-7a regulates expression of B1-adrenoceptors and forms a negative feedback circuit with the B1-adrenoceptor signaling pathway in chronic ischemic heart failure
